PAFAH1B3: innate immunity interactions
Curated in InnateDB. Organism: Homo sapiens.

- LNX1 interacts with PAFAH1B3 (physical association). pull down, T cell, embryonic kidney cell line, PMID 16189514; affinity chromatography technology, PMID 16189514
- Ubiquitination reaction involving PAFAH1B3 and UBB (ubiquitination reaction). ubiquitinase assay, T cell, T-lymphocyte cell line, PMID 24816145